WWC1: pathway-derived functional interactions
Reactome functional interaction network. Organism: Homo sapiens.

WWC1 is acted on by [expression control] ESR1.
WWC1 is functionally linked, without direction, to [same complex, shared input] LATS1, LATS2.